Reaction: H2O + 2-Aminobenzoyl-KLRFAKQ-N-(2,4-dinitrophenyl)ethylenediamine <-> 2-Aminobenzoyl-KLR + FAKQ-N-(2,4-dinitrophenyl)ethylenediamine (SABIO-RK)

Trypanosoma cruzi: cruzipain (EC 3.4.22.51).
  H2O + 2-Aminobenzoyl-KLRFAKQ-N-(2,4-dinitrophenyl)ethylenediamine => 2-Aminobenzoyl-KLR + FAKQ-N-(2,4-dinitrophenyl)ethylenediamine; rate law Michaelis-Menten; recombinant; pH 6.5, 30 °C; kcat 8.2 s^-1, kcat/Km(2-Aminobenzoyl-KLRFAKQ-N-(2,4-dinitrophenyl)ethylenediamine) 1.607e+06 M^-1 s^-1, Km(2-Aminobenzoyl-KLRFAKQ-N-(2,4-dinitrophenyl)ethylenediamine) 5.1e-06 M
  H2O + 2-Aminobenzoyl-KLRFAKQ-N-(2,4-dinitrophenyl)ethylenediamine => 2-Aminobenzoyl-KLR + FAKQ-N-(2,4-dinitrophenyl)ethylenediamine; rate law Michaelis-Menten; recombinant; pH 6.5, 30 °C; Km(2-Aminobenzoyl-KLRFAKQ-N-(2,4-dinitrophenyl)ethylenediamine) 4e-06 M, kcat/Km(2-Aminobenzoyl-KLRFAKQ-N-(2,4-dinitrophenyl)ethylenediamine) 3.8e+06 M^-1 s^-1, kcat 15.2 s^-1